A compound

Properties:
Formula: C19H18O8
Exact mass: 374.1002
Mol weight: 374.34

Classification:
Lipids > PK  Polyketides > PK12 Flavonoids > PK1211 Flavones and Flavonols
Phytochemical compounds > Flavonoids > Flavonoids > Flavonols

The compound described above: Chrysosplenetin
KEGG compound C10030
Also called: Chrysosplenetin B; Quercetagetin 3,6,7,3'-tetramethyl ether

Cross-references:
CAS: 603-56-5
PubChem: 12216
ChEBI: 3689
LIPIDMAPS: LMPK12113009
KNApSAcK: C00004704
NIKKAJI: J326.151D
